Proteomic profiling of skeletal and cardiac muscle in cancer cachexia: alterations in sarcomeric and mitochondrial protein expression
Proteomic profiling of skeletal and cardiac muscle in cancer cachexia: alterations in sarcomeric and mitochondrial protein expression. Angie M. Y. Shum, et al. Oncotarget. 2018 Apr 24;9(31):22001-22022. PMC5955146, F7

Differentially expressed proteins (derived from the lists shown in Tables , and ) are shown in a circular layout (upregulated proteins in red, downregulated proteins in green and non-coloured molecules predicted by the software to have interactions). Six statistically significantly related functions (pink cog) and diseases (blue cross) are displayed at points around the central circle. The top ID associated network identified by IPA for each of the muscle types is shown in this figure; gastrocnemius (A), soleus (B) and heart (C). For gastrocnemius, the most significant ID associated network functions (IPA top network score = 53) are skeletal and muscular system development and function, cardiovascular disease, organismal injury and abnormalities (IPA statistically significant diseases and functions sub-categories frequently show cancers of various kinds). For soleus, the most significant ID associated network functions (IPA top network score = 44) are skeletal and muscular system development and function, cardiovascular system development and function, embryonic development. For heart, the most significant ID associated network functions (IPA top network score = 21) were skeletal and muscular system development and function, cardiovascular system development and function, cellular assembly and organization.
